MSS11 (SGD:S000004774)
GO-CAM causal activity model. Organism: Saccharomyces cerevisiae S288C.

Annotated activities:
- MSS11 acts in positive regulation of transcription by RNA polymerase II (part of positive regulation of flocculation) [genetic interaction: PMID 15466424]
- MSS11 acts in positive regulation of transcription by RNA polymerase II (part of positive regulation of pseudohyphal growth) [mutant phenotype: PMID 9987114]
- MSS11 has no recorded molecular function [no data found: GO_REF:0000015]
- MSS11 acts in positive regulation of transcription by RNA polymerase II (part of positive regulation of invasive growth in response to glucose limitation) [direct assay: PMID 9987114]
- MSS11 acts in positive regulation of transcription by RNA polymerase II [direct assay: PMID 10515942]
- MSS11 acts in positive regulation of transcription by RNA polymerase II (part of positive regulation of starch catabolic process) [mutant phenotype: PMID 9342405]
Other statements:
- MSS11 (located in nucleus) [curator inference: PMID 10515942]